Arhgdia (MGI:MGI:2178103)
GO-CAM causal activity model. Organism: Mus musculus.

Annotated activities:
- Arhgdia has Rho GDP-dissociation inhibitor activity [direct assay: PMID 15093731]
- Arhgdia acts causally upstream of or within regulation of protein localization [direct assay: PMID 8939998]
- Arhgdia acts causally upstream of or within Rho protein signal transduction [direct assay: PMID 15093731]
- Arhgdia has protein binding; input Frmd7 [physical interaction: PMID 23967341]
Other statements:
- Arhgdia (located in immunological synapse (part of T cell)) [direct assay: PMID 11728336]